XMP biosynthesis via salvage pathway in Salmonella arizonae (strain ATCC BAA-731 / CDC346-86 / RSK2980)

Class: Purine metabolism

Sub-pathway: XMP from xanthine
Step 1 of 1: Xanthine-guanine phosphoribosyltransferase, gene gpt (SARI_02695), UniProt A9MNR9, EC 2.4.2.-, 2.4.2.22
  guanine + 5-phospho-alpha-D-ribose 1-diphosphate => GMP + diphosphate [RHEA:25424]
  xanthine + 5-phospho-alpha-D-ribose 1-diphosphate => XMP + diphosphate [RHEA:10800]
  hypoxanthine + 5-phospho-alpha-D-ribose 1-diphosphate => IMP + diphosphate [RHEA:17973]
  Cofactors: Mg(2+)
  Location: Cell inner membrane; Peripheral membrane protein
  Evidence for the pathway: by sequence model
